MNXR148065: protein-N(pi)-phosphohistidine:D-fructose 1-phosphotransferase

Reaction: beta-D-fructose 1-phosphate (MNXM1104787) + 2 H(+) (MNXM1) + Protein histidine (MNXM3704) = D-fructose (MNXM1363862) + Protein N(pi)-phospho-L-histidine (MNXM90093)
Mass and charge balanced.
Compounds:
- beta-D-fructose 1-phosphate (MNXM1104787; chebi:138881), C6H11O9P, charge -2, SMILES O=P([O-])([O-])OC[C@@]1(O)O[C@H](CO)[C@@H](O)[C@@H]1O
- H(+) (MNXM1; mnx:PROTON), H, charge 1, SMILES [H+]
- Protein histidine (MNXM3704; keggC:C00615), C7H8N4O2*2, charge 0, SMILES [*]NC(=O)[C@H](CC1=CNC=N1)NC([*])=O
- D-fructose (MNXM1363862; chebi:37721), C6H12O6, charge 0, SMILES OC[C@H]1OC(O)(CO)[C@@H](O)[C@@H]1O
- Protein N(pi)-phospho-L-histidine (MNXM90093; keggC:C04261), C7H9N4O5P*2, charge 0, SMILES [*]NC(=O)[C@H](CC1=CN=CN1P(=O)(O)O)NC([*])=O
EC numbers: 2.7.1.202 (protein-N(pi)-phosphohistidine--D-fructose phosphotransferase); 2.7.1.69 (Transferred entry: 2.7.1.191, 2.7.1.192, 2.7.1.193, 2.7.1.194, 2.7.1.195, 2.7.1.196, 2.7.1.197, 2.7.1.198, 2.7.1.199, 2.7.1.200, 2.7.1.201, 2.7.1.202, 2.7.1.203, 2.7.1.204, 2.7.1.205, 2.7.1.206, 2.7.1.207 and 2.7.1.208)

The same reaction in each source database:
- KEGG R03232 (protein-N(pi)-phosphohistidine:D-fructose 1-phosphotransferase): Protein N(pi)-phospho-L-histidine + D-Fructose <=> Protein histidine + D-Fructose 1-phosphate
- ModelSEED rxn06348 (Protein-N(pai)-phosphohistidine:sugar N(pai)-phosphotransferase; R03232; protein-N(pi)-phosphohistidine:D-fructose 1-phosphotransferase): D-Fructose + Protein N-pros-phosphohistidine = D-fructose-1-phosphate + Protein histidine
